Set: SOCKET_CELL
Species: Arabidopsis thaliana
Database: PlantGSEA
Description: PO:0000115 socket cell
Authors: TAIR workers
Collection: PO

Genes (14):
AT1G17310, MYB119, RRA2, AT1G48800, OFP3, FAR6, FBD1, AT1G21530, SUP, MYB87, HCC1, RGXT3, GL2, SHN3
